Pathway: malonyl-CoA biosynthesis
Organism: Nandina domestica (Heavenly bamboo)

Class: Lipid metabolism

Sub-pathway: malonyl-CoA from acetyl-CoA
Step 1 of 1: Acetyl-coenzyme A carboxylase carboxyl transferase subunit beta, chloroplastic, gene accD, UniProt Q09FV2, EC 2.1.3.15
  N(6)-carboxybiotinyl-L-lysyl-[protein] + acetyl-CoA = N(6)-biotinyl-L-lysyl-[protein] + malonyl-CoA [RHEA:54728]
  Cofactors: Zn(2+)
  Location: Plastid, chloroplast stroma
  Evidence for the pathway: by sequence model
